# hsa-miR-381-5p
Type: microRNA
Organism: Homo sapiens
Identifier: URS00004A35E2_9606

Targets:
- hsa-miR-381-5p (microRNA) represses the expression of GPR34 by post transcriptional regulation. PMID 33086148